alpha-naphthoflavone
Mesocricetus auratus, Comparative Toxicogenomics Database, MeSH C011512

Interactions in context:
- alpha-naphthoflavone inhibits the reaction [Estradiol results in increased expression of FOS mRNA] (PMID 10326862)
